C4a-C6a:*-O6a:O4a+P1b-O6a+P1b
KEGG reaction class RC02375 (atom-type changes at the reaction centre, the different atoms and the matched atoms)

Substrate-product pairs
* Phosphonoformate / Formylphosphonate

Reactions
* Formylphosphonate <=> Phosphonoformate (R08866)

Pathways
* Phosphonate and phosphinate metabolism (rn00440)
* Biosynthesis of secondary metabolites (rn01110)

Orthologs
* aldehyde dehydrogenase (K12907)
